N-Acetyl-D-glucosaminyl archaetidylinositol (cpd15835) in ModelSEED biochemistry

formula C57H111NO16P, charge -1, mass 1096.0

BiGG agdpgpi

Formed in:
- UDP-N-acetylglucosamine + 2,3-O-phytanyl-sn-glycero-1-phospho-myo-inositol <=> UDP + H+ + N-Acetyl-D-glucosaminyl archaetidylinositol (rxn10430)
Consumed in:
- H2O + N-Acetyl-D-glucosaminyl archaetidylinositol <=> Acetate + glucosaminyl archaetidyl-myo-inositol (rxn10431)